Elfn2, Elfn1, mGluR6 mouse PMID:32879010
Organism: Mus musculus
Type: Gene Ontology causal activity model

Activities:
1. activity of Elfn2 [PMID 32879010]
   occurs in: ON-bipolar cell [PMID 32879010]
   is causally upstream of or within establishment of protein localization [PMID 32879010]

2. activity of Elfn2 [PMID 32879010]
   occurs in: retinal cone cell [PMID 32879010]
   is causally upstream of or within chemical synaptic transmission [PMID 32879010]

3. activity of Elfn1 [PMID 32879010]
   occurs in: retinal cone cell [PMID 32879010]
   is causally upstream of or within chemical synaptic transmission [PMID 32879010]

4. activity of Elfn1 [PMID 32879010]
   occurs in: ON-bipolar cell [PMID 32879010]
   is causally upstream of or within establishment of protein localization [PMID 32879010]

5. activity of Elfn2 [PMID 32879010]
   occurs in: retinal cone cell [PMID 32879010]
   is causally upstream of or within gene expression [PMID 32879010]

6. activity of Elfn2 [PMID 32879010]
   occurs in: retinal cone cell [PMID 32879010]

7. activity of Elfn2 [PMID 32879010]
   is causally upstream of or within chemical synaptic transmission [PMID 32879010]

8. activity of Elfn1 [PMID 32879010]
   occurs in: neuron projection terminus [PMID 32879010]

9. protein binding, enabled by Elfn2 [PMID 32879010]
   occurs in: retina [PMID 32879010]

10. activity of Elfn1 [PMID 32879010]
   occurs in: retina [PMID 32879010]

11. activity of Elfn2 [PMID 32879010]
   occurs in: synapse [PMID 32879010]

12. protein binding, enabled by Elfn1 [PMID 32879010]

13. protein binding, enabled by Elfn2 [PMID 32879010]

Gene products: Elfn1, Elfn2